Proline Metabolism is Essential for Trypanosoma brucei brucei Survival in the Tsetse Vector
Proline Metabolism is Essential for Trypanosoma brucei brucei Survival in the Tsetse Vector. Brian S. Mantilla, et al. PLoS Pathog. 2017 Jan;13(1):e1006158. PMC5289646, F9

Proline combustion occurs in tsetse flight muscle (right panel), which produces alanine as the main end product. Alanine is transported to the fat body by the hemolymph (left panel). Alanine and lipids constitute the major sources for proline synthesis in the fat body. Thus, in a transamination reaction, the amino group (-NH2) is transferred from alanine to oxoglutarate to yield glutamate and pyruvate. Pyruvate can be carboxylated to form oxaloacetate while β-oxidation of lipids becomes the main source of acetyl-CoA. The fat body TCA cycle goes from citrate to oxoglutarate, the latter which can be an acceptor of -NH2 in a new transamination reaction to produce glutamate. This glutamate is further reduced to proline, which is then transported by the hemolymph to the flight muscles. In the flight muscles proline is oxidized to glutamate, which acts as a donor of -NH2 in a new transamination reaction in which pyruvate is the acceptor, forming alanine and oxoglutarate []. Glutamate can also be deaminated to form oxoglutarate through glutamate dehydrogenase activity. Oxoglutarate is decarboxylated and oxidized to malate through the TCA cycle. The malic enzyme converts malate into pyruvate, which can in turn be a new acceptor of -NH2 transferred from glutamate (to form alanine and oxoglutarate, as described above) []. During a T. b. brucei infection, the parasites use part of the proline produced in the fat body and transported by the hemolymph to proliferate and colonize the MG (blue section). In T. b. brucei, the first steps of the proline catabolic pathway are similar to those of insect muscle cells: proline is oxidized to glutamate, which can either be converted to oxoglutarate after deamination or transaminated to produce alanine and oxoglutarate. Unlike in tsetse, oxoglutarate can be further converted into succinate, which is excreted into the extracellular medium. Succinate can also be converted into malate, which is further decarboxylated to produce pyruvate. An additional decarboxylation of pyruvate yields acetyl-coA, which can be used to produce acetate that is excreted to the extracellular medium. Succinate, acetate and alanine are the major excreted products of T. b. brucei insect forms resulting from proline degradative flux (dotted arrows). Alanine is excreted and could reach the hemolymph during procyclics proliferation, thus enriching the insect pool of available alanine. T. b. brucei also uses glutamate produced from proline for the synthesis of EP-procyclins, which are needed for midgut procyclic development. In addition, proline is critical to fuel electrons to support mt-inner membrane potential, respiratory capacity and ATP synthesis driven by OxPHOS. Midgut procyclics strictly depend on proline degradation capability for survival within tsetse fly midgut and TbP5CDH (in red) is essential for colonization and establishment of parasite infection within tsetse.

Automatic matches of the figure's words to Homo sapiens gene names (unchecked): PYCR1, CD36
